UMP biosynthesis via de novo pathway in Clostridium botulinum (strain Loch Maree / Type A3)

Class: Pyrimidine metabolism

Sub-pathway: (S)-dihydroorotate from bicarbonate
Step 1 of 3: Carbamoyl phosphate synthase large chain, gene carB (CLK_1227), UniProt B1KT07, EC 6.3.4.16, 6.3.5.5
  hydrogencarbonate + L-glutamine + 2 ATP + H2O = carbamoyl phosphate + L-glutamate + 2 ADP + phosphate + 2 H(+) [RHEA:18633]
  hydrogencarbonate + NH4(+) + 2 ATP = carbamoyl phosphate + 2 ADP + phosphate + 2 H(+) [RHEA:18029]
  Cofactors: Mg(2+), Mn(2+)
  Evidence for the pathway: by sequence model
Step 2 of 3: Aspartate carbamoyltransferase catalytic subunit, gene pyrB (CLK_2639), UniProt B1L1E7, EC 2.1.3.2
  carbamoyl phosphate + L-aspartate = N-carbamoyl-L-aspartate + phosphate + H(+) [RHEA:20013]
  Evidence for the pathway: by sequence model

Sub-pathway: UMP from orotate
Step 1 of 2: Orotate phosphoribosyltransferase, gene pyrE (CLK_2633), UniProt B1L1E1, EC 2.4.2.10
  orotidine 5'-phosphate + diphosphate = orotate + 5-phospho-alpha-D-ribose 1-diphosphate [RHEA:10380]
  Cofactors: Mg(2+)
  Function: Catalyzes the transfer of a ribosyl phosphate group from 5-phosphoribose 1-diphosphate to orotate, leading to the formation of orotidine monophosphate (OMP).
  Evidence for the pathway: by sequence model
Step 2 of 2: Orotidine 5'-phosphate decarboxylase, gene pyrF (CLK_2636), UniProt B1L1E4, EC 4.1.1.23
  orotidine 5'-phosphate + H(+) = UMP + CO2 [RHEA:11596]
  Evidence for the pathway: by sequence model
